# Hydrofluoric acid
KEGG compound C16487
Also called: Hydrogen fluoride; Fluoride

Properties
  Formula: HF
  Exact mass: 20.0062
  Mol weight: 20.01

Reactions
  Isoflurophate + H2O <=> Diisopropyl phosphate + Hydrofluoric acid (R01533, EC 3.8.2.2)
  Hydrofluoric acid + Glycolate <=> Fluoroacetate + H2O (R02857, EC 3.8.1.3)
  1-Fluorocyclohexadiene-cis,cis-1,2-diol <=> Catechol + Hydrofluoric acid (R08106)
  4-Fluorobenzoyl-CoA + H2O <=> 4-Hydroxybenzoyl-CoA + Hydrofluoric acid (R08118, EC 3.8.1.7)
  5-Fluoromuconolactone + H2O <=> 2-Maleylacetate + Hydrofluoric acid (R08120, EC 3.1.1.45)
  4-Fluoromuconolactone + H2O <=> 2-Maleylacetate + Hydrofluoric acid (R08121, EC 3.1.1.45)

Cross-references
  CAS: 7664-39-3
  PubChem: 47205783
  NIKKAJI: J3.747H
